ASCC2: innate immunity interactions
Curated in InnateDB. Organism: Homo sapiens.

Cleavage reaction involving ASCC2 and Casp7 (cleavage; Casp7 as enzyme, ASCC2 as enzyme target). protease assay, PMID 18667412